Molybdopterin biosynthesis in Microcystis aeruginosa (strain NIES-843 / IAM M-2473)

Class: Cofactor biosynthesis

Member: GTP 3',8-cyclase, gene moaA (MAE_04640), UniProt B0JNC2, EC 4.1.99.22
  GTP + AH2 + S-adenosyl-L-methionine = (8S)-3',8-cyclo-7,8-dihydroguanosine 5'-triphosphate + 5'-deoxyadenosine + L-methionine + A + H(+) [RHEA:49576]
  Cofactors: [4Fe-4S] cluster
  Evidence for the pathway: by sequence model
